Organism: Homo sapiens

Receptors in cell-cell communication lists:
1. EPOR (Erythropoietin receptor): listed by Cellinker (via LIANA)

Ligand: LYN
Protein name: Tyrosine-protein kinase Lyn